Organisms with evidence: Arabidopsis thaliana col
Source: MetaCyc

Reactions in order:
1. (3S)-2,3-epoxy-2,3-dihydrosqualene => thalianol (EC 5.4.99.31)
   enzyme: thalianol synthase, gene not recorded
   enzyme: thalianol synthase [Arabidopsis thaliana], encoded by THAS
2. thalianol + oxygen + a reduced [NADPH-hemoprotein reductase] => 7β-hydroxythalianol + an oxidized [NADPH-hemoprotein reductase] + H2O (EC 1.14.14.-)
   enzyme: thalianol 7-hydroxylase [Arabidopsis thaliana], encoded by CYP708A2 (At5g48000); located in endoplasmic reticulum
3. 7β-hydroxythalianol + oxygen + a reduced [NADPH-hemoprotein reductase] => desaturated 7β-hydroxythalianol + an oxidized [NADPH-hemoprotein reductase] + 2 H2O (EC 1.14.19.-)
   enzyme: thalian-diol desaturase [Arabidopsis thaliana], encoded by CYP705A5 (At5g47990); located in endoplasmic reticulum

Genes (3): THAS, CYP708A2, CYP705A5

This is the pathway thalianol and derivatives biosynthesis

Identifier: PWY-5992
Pathway class: Triterpenoid Biosynthesis
Linked pathways: (3S)-2,3-epoxy-2,3-dihydrosqualene -> epoxysqualene biosynthesis
Expected taxonomic range: Brassicaceae
References: PMID 18356490, 17446857, 15208422, 10536024, 16581287

Summary:
Triterpene compounds are plant secondary metabolites that are often involved in plant defense and may also have beneficial effects when ingested by humans. They arise from numerous different cyclizations of 2,3-oxidosqualene catalyzed by various oxidosqualene cyclases (OSCs) [PMID 16581287, 17446857, 10536024]. Attempts to determine the functional specificity of members of the OSC family of enzymes in Arabidopsis led to the discovery that THAS produces thalianol when expressed in yeast [PMID 15208422]. Later studies with plants confirmed that this metabolite is present at low levels in Arabidopsis roots, and that THAS is required for its synthesis [PMID 18356490]. Characterization of plants with mutations in the two adjacent genes coding for enzymes from Brassicaceae-specific families of P450 proteins demonstrate that THAH and THAD further modify thalianol. Like the avenacin gene cluster found in oats, this set of three genes forms another operon-like group of metabolically-related enzymes [PMID 18356490].

The functional importance of this pathway is still under investigation. The three thalianol-related metabolites can be identified in Arabidopsis roots and an accumulation of thalianol and thalian-diol can increase root growth [PMID 18356490]. But, despite the expected role for triterpenes in plant defense, roots of thas, thad, and thah mutants do not appear more susceptible to a few strains of bacterial and plant pathogens that have been tested [PMID 18356490]. In addition, over-expression of THAS and THAD, leading to the ectopic production of thalianol and thalian-diol in aerial tissues can cause stunted plant growth [PMID 18356490]. Further work should help clarify the biological role of thalianol and its derivatives in Arabidopsis thaliana and related species.
